Pathway: L-methionine biosynthesis via de novo pathway
Organism: Aeromonas hydrophila subsp. hydrophila (strain ATCC 7966 / DSM 30187 / BCRC 13018 / CCUG 14551 / JCM 1027 / KCTC 2358 / NCIMB 9240 / NCTC 8049)

Class: Amino-acid biosynthesis

Sub-pathway: O-succinyl-L-homoserine from L-homoserine
Step 1 of 1: Homoserine O-succinyltransferase, gene metAS (AHA_0489), UniProt A0KFJ6, EC 2.3.1.46
  L-homoserine + succinyl-CoA = O-succinyl-L-homoserine + CoA [RHEA:22008]
  Location: Cytoplasm
  Evidence for the pathway: by sequence model
